# Sesquicarene
KEGG compound C17065

[Properties]
- Formula: C15H24
- Exact mass: 204.1878
- Mol weight: 204.35

[Classification]
- Lipids > PR  Prenol lipids > PR01 Isoprenoids > PR0103 C15 isoprenoids (sesquiterpenes) > PR010307 Cyclobisabolane sesquiterpenoids
- Phytochemical compounds > Terpenoids > Sesquiterpenoids (C15) > Bisabolanes

[Cross-references]
- CAS: 20479-23-6
- PubChem: 96023543
- ChEBI: 80901
- LIPIDMAPS: LMPR0103070001
- KNApSAcK: C00011965
- J-GLOBAL: J16.239F
